RHEA:70891: L-asparagine(out) + L-glutamine(in) + Na(+)(out) = L-asparagine(in) + L-glutamine(out) + Na(+)(in)

Left side:
- L-asparagine [L-asparagine zwitterion] (outside): CHEBI:58048; formula C4H8N2O3, charge 0; SMILES NC(=O)C[C@H]([NH3+])C(=O)[O-]
- L-glutamine [L-glutamine zwitterion] (inside): CHEBI:58359; formula C5H10N2O3, charge 0; SMILES NC(=O)CC[C@H]([NH3+])C(=O)[O-]
- Na(+) [sodium(1+)] (outside): CHEBI:29101; formula Na, charge 1; SMILES [Na+]
Right side:
- L-asparagine [L-asparagine zwitterion] (inside): CHEBI:58048; formula C4H8N2O3, charge 0; SMILES NC(=O)C[C@H]([NH3+])C(=O)[O-]
- L-glutamine [L-glutamine zwitterion] (outside): CHEBI:58359; formula C5H10N2O3, charge 0; SMILES NC(=O)CC[C@H]([NH3+])C(=O)[O-]
- Na(+) [sodium(1+)] (inside): CHEBI:29101; formula Na, charge 1; SMILES [Na+]
Reaction SMILES (left to right): NC(=O)C[C@H]([NH3+])C(=O)[O-].NC(=O)CC[C@H]([NH3+])C(=O)[O-].[Na+]>>NC(=O)C[C@H]([NH3+])C(=O)[O-].NC(=O)CC[C@H]([NH3+])C(=O)[O-].[Na+]
Status: approved, transport across a membrane, chemically balanced.

Enzymes curated in Swiss-Prot (6 proteins, 6 organisms):
- Homo sapiens (Human): SLC1A5, Neutral amino acid transporter B(0) (Q15758; experimental; PMID:23756778, PMID:29872227, PMID:32733894)
- Bos taurus (Bovine): SLC1A5, Neutral amino acid transporter B(0) (Q95JC7; by similarity)
- Macaca fascicularis (Crab-eating macaque) (Cynomolgus monkey): SLC1A5, Neutral amino acid transporter B(0) (Q4R8W8; by similarity)
- Mus musculus (Mouse): Slc1a5, Neutral amino acid transporter B(0) (P51912; by similarity)
- Oryctolagus cuniculus (Rabbit): SLC1A5, Neutral amino acid transporter B(0) (O19105; by similarity)
- Rattus norvegicus (Rat): Slc1a5, Neutral amino acid transporter B(0) (D3ZJ25; by similarity)

Literature: PMID:23756778, PMID:32733894
